EC 2.4.2.41: xylogalacturonan beta-1,3-xylosyltransferase (BRENDA)
Reaction: Transfers a xylosyl residue from UDP-D-xylose to a D-galactose residue in xylogalacturonan, forming a beta-1,3-D-xylosyl-D-galactose linkage.
Class: Transferases > Glycosyltransferases > Pentosyltransferases
Synonyms: Xgd1
MetaCyc pathways: xylogalacturonan biosynthesis

Protein:
- XGD1 (Q94AA9); Arabidopsis thaliana [Jensen 2008]

Function:
- physiological function (gene insertion mutants show a decrease in cell wall xylose. Role of enzyme in xylogalacturonan biosynthesis); Arabidopsis thaliana [Jensen 2008]

Localisation:
- Golgi apparatus; Arabidopsis thaliana [Jensen 2008]
- membrane (type II membrane protein); Arabidopsis thaliana [Jensen 2008]

Source tissue:
- leaf; Arabidopsis thaliana [Jensen 2008]

Post-translational modification:
- glycoprotein (protein has 4 potential N-glycosylation sites); Arabidopsis thaliana [Jensen 2008]

Variants:
- XGD1 heterologously expressed in Nicotiana benthamiana catalyzes the transfer of xylose from UDP-xylose onto oligogalacturonides and endogenous acceptors; Arabidopsis thaliana [Jensen 2008]

Subunits:
- protein is predicted to be targeted to the secretory pathway and to have a signal anchor with a single transmembrane helix from residues 9 to 31; Arabidopsis thaliana [Jensen 2008]
- x * 56600, calculated; Arabidopsis thaliana [Jensen 2008]

Molecular weight:
- 56600 Da (x * 56600, calculated); Arabidopsis thaliana [Jensen 2008]

Names used:
- Xgd1; Arabidopsis thaliana [Jensen 2008]

References:
[Jensen 2008] Jensen, J.; Sorensen, S.; Harholt, J.; Geshi, N.; Sakuragi, Y.; Moller, I.; Zandleven, J.; Bernal, A.; Jensen, N.; Sorensen, C.; Pauly, M.; Beldman, G.; Willats, W.; Scheller, H. Identification of a xylogalacturonan xylosyltransferase involved in pectin biosynthesis in Arabidopsis (2008), Plant Cell, 20, 1289-1302.